TDO2
Type: protein
Organism: Homo sapiens
Identifier: P48775
Protein name: Tryptophan 2,3-dioxygenase

Curated causal relations that act on it:
GATA4 (Transcription factor GATA-4) represses the expression of TDO2 by transcriptional regulation.
  Evidence (PMID 19003156; hepatocyte): GATA4 inhibits expression of the tryptophan oxygenase gene by binding to the TATA box in fetal hepatocytes.

NR3C1 (Glucocorticoid receptor) represses the expression of TDO2 by transcriptional regulation.
  Evidence (PMID 16272140): Repression of GR-mediated expression of the tryptophan oxygenase gene by the SWI/SNF complex during liver development.